A biochemical reaction

[Equation]
5'-Methylthioadenosine + H2O <=> 5'-S-Methyl-5'-thioinosine + Ammonia

[Compounds]
  H2O (C00001, H2O)
  Ammonia (C00014, NH3)
  5'-Methylthioadenosine (C00170, C11H15N5O3S)
  5'-S-Methyl-5'-thioinosine (C19787, C11H14N4O4S)

[Substrate-product pairs]
  5'-Methylthioadenosine / 5'-S-Methyl-5'-thioinosine (RC00477)

[Pathways]
  Cysteine and methionine metabolism (map00270)
  Metabolic pathways (map01100)

This reaction is S-methyl-5'-thioadenosine amidohydrolase.
KEGG reaction R09660

[Enzymes]
  S-methyl-5'-thioadenosine deaminase (EC 3.5.4.31)

[Orthologs]
  5-methylthioadenosine/S-adenosylhomocysteine deaminase (mtaD, K12960)
